D-glucose-6-phosphate (cpd00079) in ModelSEED biochemistry

formula C6H11O9P, charge -2, mass 259.0; SMILES O=P([O-])([O-])OC[C@H]1OC(O)[C@H](O)[C@@H](O)[C@@H]1O; InChIKey NBSCHQHZLSJFNQ-GASJEMHNSA-L

Synonyms: 6-O-phosphonato-D-glucopyranose; D-Glucose 6-phosphate; D-Glucose6-phosphate; D-glucopyranose 6-phosphate; D-glucopyranose 6-phosphate dianion; D-glucopyranose-6-P; D-glucopyranose-6-phosphate; D-glucose 6-phosphate

KEGG C00092; MetaCyc D-glucopyranose-6-phosphate, D-glucose-6-phosphate, Glucose-6-phosphate; ChEBI 61548; BiGG g6p

Formed in:
- ATP + D-Glucose <=> ADP + H+ + D-glucose-6-phosphate (rxn00216, EC 2.7.1.1, 2.7.1.2)
- D-Glucose + ITP <=> H+ + D-glucose-6-phosphate + IDP (rxn00518, EC 2.7.1.1)
- NADP + D-glucitol 6-phosphate <=> NADPH + H+ + D-glucose-6-phosphate (rxn00603, EC 1.1.1.200)
- H2O + Trehalose 6-phosphate <=> D-Glucose + D-glucose-6-phosphate (rxn00606, EC 3.2.1.122, 3.2.1.93)
- H2O + maltose-6-phosphate => D-Glucose + D-glucose-6-phosphate (rxn00607, EC 3.2.1.122)
- H2O + cellobiose 6-phoshate => D-Glucose + D-glucose-6-phosphate (rxn00608, EC 3.2.1.86)
- D-Glucose + Glycerol-3-phosphate <=> D-glucose-6-phosphate + Glycerol (rxn00617, EC 2.7.1.142)
- Glucose-1-phosphate <=> D-glucose-6-phosphate (rxn00704, EC 5.4.2.2, 5.4.2.5)
- D-Glucose + dATP <=> H+ + D-glucose-6-phosphate + dADP (rxn00841, EC 2.7.1.1)
- H2O + 6-Phosphosucrose => D-glucose-6-phosphate + D-Fructose (rxn02760, EC 3.2.1.26)
- Phosphate + Trehalose 6-phosphate <=> D-glucose-6-phosphate + beta-D-Glucose 1-phosphate (rxn04020, EC 2.4.1.216)
- ADP + D-Glucose <=> AMP + H+ + D-glucose-6-phosphate (rxn04042, EC 2.7.1.147)
- D-Glucose [outside] + Phosphoenolpyruvate [inside] => Pyruvate [inside] + D-glucose-6-phosphate [inside] (rxn05226)
- 2 Phosphate [inside] + D-glucose-6-phosphate [outside] <=> 2 Phosphate [outside] + D-glucose-6-phosphate [inside] (rxn05563)
- D-Glucose => D-glucose-6-phosphate (rxn06118, EC 2.7.1.63)
- D-Glucose + Protein N-pros-phosphohistidine <=> D-glucose-6-phosphate + Protein histidine (rxn06231, EC 2.7.1.69)
- Phosphate => D-glucose-6-phosphate + beta-D-Glucose 1-phosphate (rxn07018, EC 2.4.1.216)
- H2O => D-glucose-6-phosphate + D-Fructose (rxn07045, EC 3.2.1.26)
- H2O => D-Glucose + D-glucose-6-phosphate (rxn07049, EC 3.2.1.122, 3.2.1.86)
- H2O + fructoselysine Phosphate <=> L-Lysine + H+ + D-glucose-6-phosphate (rxn08530)
- D-glucose-6-phosphate [inside] <=> D-glucose-6-phosphate [outside] (rxn08570)
- H2O + arbitin-6-phoshate <=> D-glucose-6-phosphate + Quinol (rxn11065)
- D-Glucose [inside] + PtsG-EIIBC-phosphate [outside] <=> D-glucose-6-phosphate [outside] + PtsG-EIIBC [outside] (rxn11104)
- H2O + lichenan 6-phoshate <=> D-Glucose + D-glucose-6-phosphate (rxn11128)
- H2O + Fructoselysine 6-phosphate <=> L-Lysine + D-glucose-6-phosphate (rxn11511, EC 3.5.-.-)
- D-Glucose + Acyl phosphate <=> Carboxylic acid + D-glucose-6-phosphate (rxn11913, EC 2.7.1.61)
- H+ [outside] + D-glucose-6-phosphate [outside] <=> H+ [inside] + D-glucose-6-phosphate [inside] (rxn12575)
- ATP + beta-D-Glucose <=> ADP + H+ + D-glucose-6-phosphate (rxn12995)
- D-Glucose + Triphosphate <=> PPi + H+ + D-glucose-6-phosphate (rxn13519)
- Glycerol-3-phosphate + alpha-D-Glucose <=> D-glucose-6-phosphate + Glycerol (rxn31407)
- Phosphoenolpyruvate [inside] + Extracellular Glucose [outside] <=> Pyruvate [inside] + D-glucose-6-phosphate [inside] (rxn34069)
- Phosphate [outside] + D-glucose-6-phosphate [inside] <=> Phosphate [inside] + D-glucose-6-phosphate [outside] (rxn34080)
- H2O + (Glc)2(P)1 <=> D-Glucose + D-glucose-6-phosphate (rxn39607)
- H2O + ATP + 1,6-Anhydro-beta-D-glucose <=> ADP + H+ + D-glucose-6-phosphate (rxn41002, EC 2.7.1.M14)
- D-Glucose [outside] + H+ [inside] + PTSH-PHOSPHORYLATED [inside] <=> D-glucose-6-phosphate [inside] + Protein-Histidines [inside] (rxn42648)
- H2O + CPD-15978 => D-Glucose + D-glucose-6-phosphate (rxn47351)
- D-glucose-1,6-biphosphate + Myosin light chain <=> D-glucose-6-phosphate + [Pyruvate kinase] phosphate (rxn47779)
- H+ [inside] + D-Glucose [outside] + PTSH-PHOSPHORYLATED [inside] <=> D-glucose-6-phosphate [inside] + Protein-Histidines [inside] (rxn48190)
- D-Glucose [outside] + N(pros)-phospho-L-histidyl-[protein] [inside] <=> D-glucose-6-phosphate [inside] + L-histidyl-[protein] [inside] (rxn50181)
- H2O + CPD-15982 => D-Glucose + D-glucose-6-phosphate (rxn60532)
Consumed in:
- H2O + D-glucose-6-phosphate => Phosphate + D-Glucose (rxn00220, EC 3.1.3.58, 3.1.3.9)
- D-glucose-6-phosphate <=> D-fructose-6-phosphate (rxn00558, EC 5.3.1.9)
- NADP + D-glucose-6-phosphate <=> NADPH + H+ + 6-phospho-D-glucono-1-5-lactone (rxn00604, EC 1.1.1.363, 1.1.1.49)
- UDP-glucose + D-glucose-6-phosphate <=> UDP + H+ + Trehalose 6-phosphate (rxn00605, EC 2.4.1.15)
- D-glucose-6-phosphate => Inositol 1-phosphate (rxn00609)
- D-glucose-6-phosphate + GDP-glucose <=> GDP + H+ + Trehalose 6-phosphate (rxn01561, EC 2.4.1.36)
- D-glucose-6-phosphate <=> beta-D-Glucose 6-phosphate (rxn01977, EC 5.1.3.15, 5.3.1.9)
- D-glucose-6-phosphate => Inositol 3-phosphate (rxn05072, EC 5.5.1.4)
- D-glucose-6-phosphate + Quinol => H2O + Arbutin-6P (rxn08025, EC 3.2.1.86)
- D-glucose-6-phosphate + Saligenin => H2O + Salicin-6P (rxn09992)
- D-glucose-6-phosphate + coenzyme ferredoxin 420-2 (oxidized) <=> 6-phospho-D-glucono-1-5-lactone + coenzyme ferredoxin 420-2 (reduced) (rxn10524)
- NAD + D-glucose-6-phosphate <=> NADH + H+ + 6-phospho-D-glucono-1-5-lactone (rxn10902, EC 1.1.1.388)
- D-glucose-6-phosphate => Phosphate + 2-Deoxyinosose (rxn14008, EC 4.2.3.-, 4.2.3.124)
- D-glucose-6-phosphate + Coenzyme F420 <=> Reduced coenzyme F420 + 6-phospho-D-glucono-1-5-lactone (rxn16392, EC 1.1.98.2)
- D-glucose-6-phosphate <=> beta-D-Fructose 6-phosphate (rxn33838, EC 5.3.1.9)
- H2O + D-glucose-6-phosphate => Phosphate + L-Inositol (rxn33927, EC 3.1.3.25, 5.5.1.4)
- NAD + D-glucose-6-phosphate <=> NADH + H+ + 3-Dehydro-D-glucose 6-phosphate (rxn40297, EC 1.1.1.361)
- D-glucose-6-phosphate + ADPglucose <=> ADP + H+ + Trehalose 6-phosphate (rxn44329, EC 2.4.1.347)
- D-glucose-6-phosphate + NAD-P-OR-NOP <=> H+ + 6-phospho-D-glucono-1-5-lactone + NADH-P-OR-NOP (rxn48018, EC 1.1.1.363)
- H+ + D-glucose-6-phosphate + oxidized coenzyme F420-(gamma-L-Glu)(n) <=> 6-phospho-D-glucono-1-5-lactone + reduced coenzyme F420-(gamma-L-Glu)(n) (rxn49782)
- D-glucose-6-phosphate + CDP-glucose <=> H+ + CDP + Trehalose 6-phosphate (rxn53588)
- D-glucose-6-phosphate + TDP-alpha-D-glucose <=> H+ + Trehalose 6-phosphate + TDP (rxn53589)
- D-glucose-6-phosphate + NDP-glucose <=> NDP + Trehalose 6-phosphate (rxn53639)
- H2O + D-glucose-6-phosphate <=> Phosphate + D-Glucose (rxn59783)